Complement activation
Complement in Pancreatic Disease—Perpetrator or Savior?. Lucas Bettac, et al. Front Immunol. 2017;8:15. PMC5239781, F1

Complement activation. The classical pathway recognizes immunoglobulins (IgM/IgG) and pentraxins (such as C-reactive protein) and forms and activates a C1 complex, leading to the cleavage of C4 and C2. The cleavage products C4b and C2a form the C3 convertase C4b2a of the classical pathway, which in turn cleaves the central complement component C3 into the anaphylatoxin C3a and opsonin C3b. The C3 convertase can also be formed and activated by the lectin pathway, in which mannose-binding lectin (MBL) and ficolins recognize pathogenic patterns, leading to the activation of MBL-associated serine proteases MASP-1 and MASP-2. The alternative pathway, triggered by various danger- and pathogen-associated molecular patterns (DAMPS and PAMPS, respectively) on necrotic, apoptotic, and foreign surfaces, involves hydrolisation of C3 and cleavage by other complement factors. Binding of factor B (FB) to C3(H2O) results in the formation of an alternative fluid phase C3 convertase. C3 is cleaved, and C3b binds FB to form the surface-bound main C3 convertase of the alternative pathway, which is stabilized by properdin (P) and can in turn induce all functions of complement (C3bBbP). The alternative pathway also constitutes an amplification loop for the complement cascade, with C3b as a feedback effector. Besides enhancing the complement response, as an opsonin, C3b is also essential for the clearance of pathogens and tissue debris. Downstream of the converging activation pathways, the C3 convertases of both classical and alternative pathways bind C3b and form the respective C5 convertases. Those cleave C5, producing the potent anaphylatoxin C5a and C5b. The latter, together with several other complement factors (C6, C7, C8, and C9), forms the terminal complement complex (TCC), also known as membrane attack complex. This C5b–9 complex induces both pro- and anti-inflammatory cell signaling pathways and is also capable to form a lytic pore. Cleavage and activation of central complement components is also possible by proteases typically not associated with the complement system, such as trypsin—effectively constituting a fourth, non-canonical extrinsic protease pathway of complement activation (targets shown exemplarily). Important regulators of the complement cascade (CRegs) are C1 inhibitor (C1INH), factor H (FH), and membrane inhibitor of reactive lysis (CD59). Several CRegs control the formation, activity, and degradation of C3 convertase, which can be classical, alternative, or both. CD35, C4bp, and FH, shown here acting on the convertases themselves, can also function as cofactors for FI-mediated cleavage of upstream components C3b or C4b. CD35 = complement receptor 1 (CR1); CD46 = membrane cofactor protein (MCP); CD55 = decay accelerating factor (DAF); FI, factor I; C4bp, C4-binding protein.

Automatic matches of the figure's words to Homo sapiens gene names (unchecked): MASP1, C3, C2, C4B, CD46, CD55, FH, C5, C6, CD59
